MNXR196855: beta-N-acetylglucosaminylglycopeptide beta-1,4-galactosyltransferase

Reaction: UDP (MNXM1102128) + an I antigen (MNXM1563161) = UDP-alpha-D-galactose (MNXM1104754) + a beta-D-Gal-(1->4)-beta-D-GlcNAc-(1->3)-[beta-D-GlcNAc-(1->6)]-beta-D-Gal-(1->4)-N-acetyl-beta-D-GlcNAc derivative (MNXM148367)
Not balanced or not checked.
Compounds:
- UDP (MNXM1102128; chebi:58223), C9H11N2O12P2, charge -3, SMILES O=C1C=CN([C@@H]2O[C@H](COP(=O)([O-])OP(=O)([O-])[O-])[C@@H](O)[C@H]2O)C(=O)N1
- an I antigen (MNXM1563161; metacycM:Upper-case-I-antigens), C42H70N3O31*, charge 0, SMILES [*]O[C@@H]1O[C@H](CO)[C@@H](O[C@@H]2O[C@H](CO[C@@H]3O[C@H](CO)[C@@H](O[C@@H]4O[C@H](CO)[C@H](O)[C@H](O)[C@H]4O)[C@H](O)[C@H]3NC(C)=O)[C@H](O)[C@H](O[C@@H]3O[C@H](CO)[C@@H](O[C@@H]4O[C@H](CO)[C@H](O)[C@H](O)[C@H]4O)[C@H](O)[C@H]3NC(C)=O)[C@H]2O)[C@H](O)[C@H]1NC(C)=O
- UDP-alpha-D-galactose (MNXM1104754; chebi:66914), C15H22N2O17P2, charge -2, SMILES O=C1C=CN([C@@H]2O[C@H](COP(=O)([O-])OP(=O)([O-])O[C@H]3O[C@H](CO)[C@H](O)[C@H](O)[C@H]3O)[C@@H](O)[C@H]2O)C(=O)N1
- a beta-D-Gal-(1->4)-beta-D-GlcNAc-(1->3)-[beta-D-GlcNAc-(1->6)]-beta-D-Gal-(1->4)-N-acetyl-beta-D-GlcNAc derivative (MNXM148367; chebi:138372), C36H60N3O26*, charge 0, SMILES [*]O[C@@H]1O[C@H](CO)[C@@H](O[C@@H]2O[C@H](CO[C@@H]3O[C@H](CO)[C@@H](O)[C@H](O)[C@H]3NC(C)=O)[C@H](O)[C@H](O[C@@H]3O[C@H](CO)[C@@H](O[C@@H]4O[C@H](CO)[C@H](O)[C@H](O)[C@H]4O)[C@H](O)[C@H]3NC(C)=O)[C@H]2O)[C@H](O)[C@H]1NC(C)=O
EC numbers: 2.4.1.38 (beta-N-acetylglucosaminylglycopeptide beta-1,4-galactosyltransferase)

The same reaction in each source database:
- MetaCyc RXN-15278: UDP-alpha-D-galactose + a beta-D-Gal-(1->4)-beta-D-GlcNAc-(1->3)-[beta-D-GlcNAc-(1->6)]-beta-D-Gal-(1->4)-beta-D-GlcNAc-R => an I antigen + H+ + UDP
